A compound

Properties:
- Formula: C9H9O3SR

Reactions:
- S-Adenosyl-L-methionine + Orsellinate-[acp] <=> S-Adenosyl-L-homocysteine + this compound (R11413, EC 2.1.1.-)
- this compound + Iodide <=> 5-Iodo-2-methoxyorsellinate-[acp] (R11414)

Pathways:
- Biosynthesis of enediyne antibiotics (map01059)
- Metabolic pathways (map01100)
- Biosynthesis of secondary metabolites (map01110)

Modules:
- Calicheamicin biosynthesis, calicheamicinone => calicheamicin (M00833)
- Calicheamicin orsellinate moiety biosynthesis, malonyl-CoA => orsellinate-ACP => 5-iodo-2,3-dimethoxyorsellinate-ACP (M00834)

The compound described above: 2-Methoxyorsellinate-[acp]
KEGG compound C21344

Cross-references:
- PubChem: 319902583
